VIM (vimentin)
Signalling relations curated in SPIKE. Organism: Homo sapiens.

- Upstream: CASP6 inhibits (-) VIM by proteolytic processing [Byun 2001, PMID 11423904]
- Upstream: MIR17 inhibits (-) VIM. Luciferase activity assay [Zhang 2009, PMID 19771525]
- Upstream: CASP7 inhibits (-) VIM by proteolytic processing [Byun 2001, PMID 11423904]
- Upstream: CASP3 inhibits (-) VIM by proteolytic processing [Byun 2001, PMID 11423904]
- Upstream: AURKB inhibits (-) VIM by phosphorylation [Goto 2003, PMID 12458200]
- Downstream: VIM inhibits (-) nuclear fragmentation [Morishima 1999, PMID 10469173]
- Downstream: VIM activates (+) cytosk. stability [Byun 2001, PMID 11423904] [Morishima 1999, PMID 10469173]
- Interacts with: IKBKG (Y2H) [PMID 14743216, 17145710]; NOC4L (Y2H) [PMID 16189514, 17145710]; BHLHE40 (IP) [PMID 16169070]; NFKB1 (IP) [PMID 14743216]; TSC1 (IP) [PMID 16713569]; YWHAG [PMID 15324660]; YWHAZ (IP) [PMID 15161933, 16713569]; NEFL (IP) [PMID 15383276, 16713569]; GOPC (IP) [PMID 16189514]; XRCC4 (IP) [PMID 16713569]; HMG20B (IP) [PMID 16169070]; XBP1 [PMID 19941857]; VIM (Y2H) [PMID 15383276]; VIM (Y2H) [PMID 15383276]; ARMCX2 (IP) [PMID 15383276, 16713569]; MEN1 (IP) [PMID 12169273, 16713569]; TJP1 (Y2H) [PMID 16944923, 17145710]; CASP8 (IP) [PMID 16169070]; UTP14A (IP) [PMID 15383276, 16713569]; DYNLL1 (IP) [PMID 16713569]; MAN2A2 (IP) [PMID 16169070]; PSME1 (IP) [PMID 16169070]; ACTB (Y2H) [PMID 17145710]; TRIM29 (IP) [PMID 16189514]; NIF3L1 (IP) [PMID 16189514, 16713569]
- Interacts with: CHD3 (IP) [PMID 15383276, 16713569]; COPS6 (IP) [PMID 15383276, 16713569]; KIF15 (IP) [PMID 16169070]; RIPK2 (Y2H) [PMID 14743216, 17145710]; CRCT1 (IP) [PMID 16169070]; BRD1 (IP) [PMID 16169070]; SLC25A6 (IP) [PMID 16169070]; RABAC1 (IP) [PMID 16169070]; PPL (IP) [PMID 16713569]; SIRT6 (IP) [PMID 16169070]; SRRT (Y2H) [PMID 16169070]; PKN1 (IP) [PMID 16713569]; PSMA1 (IP) [PMID 16189514, 16713569]; STX1A (IP) [PMID 16169070]; TTR (IP) [PMID 16169070]; NFATC2 (IP) [PMID 16169070]; SH3YL1 (IP) [PMID 16169070]; GFAP (IP) [PMID 16189514]; CATSPERT (IP) [PMID 16189514]; MAP3K1 (Y2H) [PMID 14743216, 17145710]; KIAA0408 (IP) [PMID 16189514]; TCHP (Y2H) [PMID 16189514, 17145710]; TRIM28 (IP) [PMID 16169070]; ATN1 (IP) [PMID 16169070, 16713569]; PIAS4 (IP) [PMID 15383276, 16713569]
- Interacts with: NUP85 (IP) [PMID 16189514]; PUF60 (Y2H) [PMID 16169070]; LORICRIN (IP) [PMID 16169070]; LRIF1 (Y2H) [PMID 16169070]; FAM107A (Y2H) [PMID 16189514, 17145710]; PDLIM1 (IP) [PMID 16189514]; APIP (Y2H) [PMID 16189514, 17145710]; TNFRSF1B (Y2H) [PMID 14743216, 17145710]; TNFRSF14 (IP) [PMID 16169070]; SUMO3 (IP) [PMID 16169070]; SMAD3 [PMID 15527767]; RELA (Y2H) [PMID 14743216, 17145710]; DIS3L2 (Y2H) [PMID 16169070]; MRPL44 (IP) [PMID 16169070]; SNCA [PMID 16678164]; HABP4 (IP) [PMID 16169070]; RAD23A [PMID 16712842]; ING5 (IP) [PMID 15383276, 16713569]; FUBP1 (IP) [PMID 16169070]; RAD23B [PMID 16712842]; CRMP1 (IP) [PMID 15383276, 16713569]; SH3GL3 (IP) [PMID 15383276, 16713569]; KRT20 (IP) [PMID 16189514]; IVNS1ABP (IP) [PMID 16169070]; RIBC2 (IP) [PMID 16189514]
- Interacts with: MAFG (IP) [PMID 16169070]; SETDB1 (IP) [PMID 15383276, 16713569]; CREB1 (IP) [PMID 16169070]; TUBGCP4 (Y2H) [PMID 16189514]; SYN1 (IP) [PMID 16169070]; TRADD (Y2H) [PMID 14743216, 17145710]; RIF1 (Y2H) [PMID 17145710]; TRIOBP (Y2H) [PMID 16169070, 17145710]; ITGB4 [PMID 12441134]; SLC27A6 (IP) [PMID 16169070]; ABLIM1 (IP) [PMID 16189514]; MAP3K3 (Y2H) [PMID 14743216, 17145710]; SERBP1 (Y2H) [PMID 16169070, 17145710]; SUMO2 (IP) [PMID 16169070]; VCL (IP) [PMID 16189514]; ZHX1 (IP) [PMID 15383276, 16713569]; RAD51 (IP) [PMID 16169070]; DCTN1 (IP) [PMID 16189514]; DPPA4 (IP) [PMID 16169070]; CEP126 (Y2H) [PMID 17145710]; FABP4 (IP) [PMID 16169070]; RIPK3 (Y2H) [PMID 14743216, 17145710]; KAT7 (IP) [PMID 15383276, 16713569]; PPHLN1 (IP) [PMID 15383276, 16713569]; ENTR1 (IP) [PMID 16169070]